EC 4.2.3.219: (2E)-alpha-cericerene synthase

Reaction catalysed:
- (2E,6E,10E,14E)-geranylfarnesyl diphosphate = (R,2E)-alpha-cericerene + diphosphate
Comments:
- A sesterterpenoid synthase enzyme isolated from the fungus Aspergillus stellatus.
Class: Lyases (EC 4.-.-.-) > Carbon-oxygen lyases (EC 4.2.-.-) > Acting on phosphates (EC 4.2.3.-)
Rhea reactions: (2E,6E,10E,14E)-geranylfarnesyl diphosphate = (R,2E)-alpha-cericerene + diphosphate (RHEA:78291)
Cofactors recorded on its proteins: Mg(2+) (1)
Pathways recorded on its proteins:
- Secondary metabolite biosynthesis; terpenoid biosynthesis (1)

Swiss-Prot proteins (1 in 1 organisms):
- Emericella variicolor (Aspergillus stellatus): EvVS (A0A0P0ZD79)
